Curated chemical-gene interactions, Comparative Toxicogenomics Database
Organism: Drosophila melanogaster

The compound results in increased expression of mRNA:
- GstD6, GstE7 (PMID 22773758)

Interactions in context:
- Ascorbic Acid inhibits the reaction [GALT gene mutant form results in increased susceptibility to the compound] (PMID 22773758)
- Dimethyl Sulfoxide promotes the reaction [GALT gene mutant form results in increased susceptibility to the compound] (PMID 22773758)
- GALT gene mutant form affects the reaction [the compound results in increased expression of GSTE7 mRNA] (PMID 22773758)
- GALT gene mutant form promotes the reaction [the compound results in increased expression of GSTD6 mRNA] (PMID 22773758)
- GALT gene mutant form results in increased susceptibility to the compound (PMID 22773758)
- mangostin inhibits the reaction [GALT gene mutant form results in increased susceptibility to the compound] (PMID 22773758)
- Paraquat promotes the reaction [GALT gene mutant form results in increased susceptibility to the compound] (PMID 22773758)

Effects on cell and tissue processes:
- the compound results in increased cysteine biosynthetic process (PMID 22773758)
- GALT gene mutant form affects the reaction [Paraquat promotes the reaction [the compound results in increased cysteine biosynthetic process]] (PMID 22773758)
- GALT gene mutant form inhibits the reaction [the compound results in increased cysteine biosynthetic process] (PMID 22773758)
- Paraquat promotes the reaction [the compound results in increased cysteine biosynthetic process] (PMID 22773758)
- Ascorbic Acid inhibits the reaction [the compound results in increased glutathione biosynthetic process] (PMID 22773758)
- the compound results in increased glutathione biosynthetic process (PMID 22773758)
- GALT gene mutant form affects the reaction [Paraquat inhibits the reaction [the compound results in increased glutathione biosynthetic process]] (PMID 22773758)
- Paraquat inhibits the reaction [the compound results in increased glutathione biosynthetic process] (PMID 22773758)

Compound: Galactose (MeSH D005690)
